Automatic matches of the figure's words to Homo sapiens gene names (unchecked): TLR4, TIRAP, MYD88, NLRP3, TNF, MT-CO2
Automatic matches of the figure's words to Mus musculus gene names (unchecked): Tirap, Myd88, Nlrp3, Tnf, mt-Co2

Caption: Piplartine suppresses the production of proinflammatory mediators and cytokines through inhibiting MAPKs/NF-κB signaling pathways and NLRP3 inflammasome activation by LPS-activated macrophages and protects LPS-induced septic shock.
Paper: Protective Effect of Piplartine against LPS-Induced Sepsis through Attenuating the MAPKs/NF-κB Signaling Pathway and NLRP3 Inflammasome Activation. Chi-Han Huang, et al. Pharmaceuticals (Basel). 2021 Jun;14(6):588. PMC8234963, F6
Pathway figure: Protective Effect of Piplartine against LPS-Induced Sepsis through Attenuating the MAPKs/NFKB Signaling Pathway and NLRP3 Inflammasome Activation
